MNXR137086: 3-Sulfino-L-alanine transport via proton antiport

Reaction: PMF [side 1] + 3-sulfino-L-alanine [side 2] = PMF [side 2] + 3-sulfino-L-alanine [side 1]
Mass and charge balanced. Transport between compartments.

The same reaction in each source database:
- ModelSEED rxn12567 (3-Sulfino-L-alanine transport via proton antiport): H+ [inside] + 3-Sulfinoalanine [outside] = H+ [outside] + 3-Sulfinoalanine [inside]
